Complex: RAT1-RAI1 RNA polymerase II termination complex
Organism: Saccharomyces cerevisiae S288C
Complex Portal accession: CPX-1332

5-prime-3-prime exoribonuclease which promotes RNA polymerase II (RNAPII) termination by degrading RNA from the newly formed 5-prime phosphorylated end. RNAPII becomes catalytically disrupted when an NTP mis-incorporates and is more efficiently terminated by the complex.

Gene Ontology: atp binding (GO:0005524); rna binding (GO:0003723); 5'-3' exoribonuclease activity (GO:0004534); RNA pyrophosphohydrolase activity (GO:0034353); nucleus (GO:0005634); RNA polymerase II termination complex (GO:0110103); positive regulation of termination of RNA polymerase II transcription (GO:1904595)

Components:
- RAI1 (Decapping nuclease RAI1, UniProt P53063)
- RAT1 (5'-3' exoribonuclease 2, UniProt Q02792)

EC: 3.6.1, 3.1.13
Evidence: physical interaction evidence used in manual assertion (ECO:0000353); intact:EBI-1551805
References: PMID 25722373